Disease: Congenital hemidysplasia with ichthyosiform nevus and limb defects (CHILD)
KEGG disease H00496
Category: Congenital malformation

Congenital hemidysplasia with ichthyosiform nevus and limb defects (CHILD) is an X-linked dominant, male-lethal trait with a lateralized inflammatory nevus and body hypoplasia. Loss of function of NSDHL, an enzyme involved in cholesterol biosynthesis leads to the condition.

Genes:
* NSDHL (NAD(P) dependent 3-beta-hydroxysteroid dehydrogenase NSDHL)

Pathways:
* Steroid biosynthesis (hsa00100)

Networks:
* Cholesterol biosynthesis (nt06034)

Classification:
* Human diseases in ICD-11 classification > 20 Developmental anomalies > Multiple developmental anomalies or syndromes > LD24  Syndromes with skeletal anomalies as a major feature
* Pathway-based classification of diseases > Lipid/glycolipid metabolism > nt06034  Cholesterol biosynthesis

Cross-references:
* ICD-11: LD24.04
* MeSH: C562515
* OMIM: 308050

References:
* Kim CA et al. CHILD syndrome caused by a deletion of exons 6-8 of the NSDHL gene. Dermatology 211:155-8 (2005) doi:10.1159/000086448
* Konig A et al. Mutations in the NSDHL gene, encoding a 3beta-hydroxysteroid dehydrogenase, cause CHILD syndrome. PMID:10710235 [NSDHL]
